Estrone
Pusa sibirica, Comparative Toxicogenomics Database, MeSH D004970

Estrone binds to protein:
- NR1I3 (PMID 23015691)
